Organism: Homo sapiens

Regulation collected from pathway and interaction resources:
1. AR (Androgen receptor) regulates transcription of [this gene product] [HTRIdb; PMID 20610535]
2. ESR1 (Estrogen receptor) regulates transcription of [this gene product] [HTRIdb; PMID 18414489]
3. FOXP3 (Forkhead box protein P3) regulates transcription of [this gene product] [HTRIdb; PMID 20554955]
4. Transcription factors without a cited paper, each regulates transcription of [this gene product]: MYC [ARACNe-GTEx, ENCODE-proximal, ReMap, RegNetwork, TRED, DoRothEA confidence B]

Intercellular roles and location: intracellular

Target: ZFP36L2
Identifier: P47974
Protein name: mRNA decay activator protein ZFP36L2